SynGO synapse annotation of Synpr
GO-CAM causal activity model. Organism: Rattus norvegicus.
Rationale: Fig 6 shows that Synaptoporin (SPO) is "necessary for homeostatic up regulation of mossy-fiber CA3 synapses". Fig 6D-F show that SPO knock-down prevents the increase of mEPSP amplitude and frequency upon TTX incubation. Also PSD95 intensity does not increase under SPO knock-down conditions like observed in control (Fig 6B). Rescue construct elevates all these parameters also in absence of TTX.. Experimental description: Materials and Methods"Hippocampal cultures prepared from E19 rat embryos were treated at >21 DIV with vehicle control, TTX (1 μM),..."
Gene products: Synpr

Annotated activities:
1. activity of Synpr [PMID 23312519]
   part of: modulation of chemical synaptic transmission (occurs in hippocampal mossy fiber to CA3 synapse) [PMID 23312519]